HSPB9 (Homo sapiens): relations recorded in Comparative Toxicogenomics Database
Pathway Commons computed the links between genes from records about chemicals. Many just mean that two genes share a chemical or a treatment in the cited papers.

HSPB9 has its expression controlled by PPARA [PMID 19710929].
HSPB9 is affected by Licochalcone B [PMID 33647349]; Resveratrol [PMID 23557933]; aflatoxin B1 [PMID 27153756]; aristolochic acid A [PMID 33212167]; bis(2-ethylhexyl) phthalate [PMID 31163220]; cisplatin [PMID 27392435]; cyclosporin A [PMID 27989131]; disodium selenite [PMID 18175754]; pirinixic acid [PMID 19710929]; silicon dioxide [PMID 25895662]; silver(1+) nitrate [PMID 22831968]; testosterone undecanoate [PMID 19074003].